Amino acid metabolism: Lysine degradation in an organism that the file does not name
Subsystem of OptFlux repository model iLB1027, a genome-scale metabolic model of an organism that the file does not name. It holds 3 reactions and 2 genes.
The model file names no subsystems; reactions are grouped by the subsystem or pathway that their identifiers have in BiGG, VMH, KEGG or MetaCyc, so a group may be only a fragment of its pathway.

1. L-lysine-alpha-ketoglutarate reductase
   H+ + L-Lysine + NADPH + 2-Oxoglutarate → NADP+ + L-Saccharopine + H2O  (cytoplasm)
   Genes: G_303777

2. Aminoadipic semialdehyde synthase
   L-Saccharopine + NAD+ + H2O → H+ + NADH + L-2-Aminoadipate 6-semialdehyde + L-Glutamate  (cytoplasm)
   Genes: G_303777

3. L-aminoadipate-semialdehyde dehydrogenase (NADPH)
   NADP+ + L-2-Aminoadipate 6-semialdehyde + H2O → 2 H+ + NADPH + L-2-Aminoadipate  (cytoplasm)
   Genes: G_301989

Genes: G_303777, G_301989